Organism: Escherichia coli (strain K12)

Member: GTP 3',8-cyclase, gene moaA (b0781), UniProt P30745, EC 4.1.99.22
  GTP + AH2 + S-adenosyl-L-methionine = (8S)-3',8-cyclo-7,8-dihydroguanosine 5'-triphosphate + 5'-deoxyadenosine + L-methionine + A + H(+) [RHEA:49576]
  Cofactors: [4Fe-4S] cluster
  Function: Catalyzes, together with MoaC, the conversion of 5'-GTP to cyclic pyranopterin monophosphate (cPMP or molybdopterin precursor Z).
  Function: Catalyzes the cyclization of GTP to (8S)-3',8-cyclo-7,8-dihydroguanosine 5'-triphosphate.
  Evidence for the pathway: by sequence model
Member: Molybdenum cofactor biosynthesis protein B, gene moaB (b0782), UniProt P0AEZ9
  Function: May be involved in the biosynthesis of molybdopterin. Can bind GTP and has low GTPase activity. Can bind MPT, but has no MPT adenylyl transferase activity.
Member: Cyclic pyranopterin monophosphate synthase, gene moaC (b0783), UniProt P0A738, EC 4.6.1.17
  (8S)-3',8-cyclo-7,8-dihydroguanosine 5'-triphosphate = cyclic pyranopterin phosphate + diphosphate [RHEA:49580] PMID:25941396
  Function: Catalyzes the conversion of (8S)-3',8-cyclo-7,8-dihydroguanosine 5'-triphosphate to cyclic pyranopterin monophosphate (cPMP).
  Evidence for the pathway: by sequence model
Member: Molybdopterin synthase sulfur carrier subunit, gene moaD (b0784), UniProt P30748
  Function: Involved in sulfur transfer in the conversion of molybdopterin precursor Z to molybdopterin.
Member: Molybdopterin synthase catalytic subunit, gene moaE (b0785), UniProt P30749, EC 2.8.1.12
  2 [molybdopterin-synthase sulfur-carrier protein]-C-terminal-Gly-aminoethanethioate + cyclic pyranopterin phosphate + H2O = molybdopterin + 2 [molybdopterin-synthase sulfur-carrier protein]-C-terminal Gly-Gly + 2 H(+) [RHEA:26333] PMID:12571226
Member: Molybdopterin molybdenumtransferase, gene moeA (b0827), UniProt P12281, EC 2.10.1.1
  adenylyl-molybdopterin + molybdate = Mo-molybdopterin + AMP + H(+) [RHEA:35047] PMID:15632135
  Cofactors: Mg(2+)
Member: Molybdopterin-synthase adenylyltransferase, gene moeB (b0826), UniProt P12282, EC 2.7.7.80
  [molybdopterin-synthase sulfur-carrier protein]-C-terminal Gly-Gly + ATP + H(+) = [molybdopterin-synthase sulfur-carrier protein]-C-terminal Gly-Gly-AMP + diphosphate [RHEA:43616] PMID:11463785
  Cofactors: Zn(2+)
Member: Molybdopterin adenylyltransferase, gene mog (b0009), UniProt P0AF03, EC 2.7.7.75
  molybdopterin + ATP + H(+) = adenylyl-molybdopterin + diphosphate [RHEA:31331] PMID:15632135

Pathway: molybdopterin biosynthesis (cofactor biosynthesis) in Escherichia coli (strain K12).
